Reaction: 2 S-Adenosyl-L-methionine + dTDP-3-amino-3,4,6-trideoxy-alpha-D-glucose <-> 2 S-Adenosyl-L-homocysteine + dTDP-3-dimethylamino-3,4,6-trideoxy-D-glucose (SABIO-RK)
Pathways: Biosynthesis of 12-, 14- and 16-membered macrolides; Biosynthesis of nucleotide sugars; Biosynthesis of secondary metabolites; Metabolic pathways; Polyketide sugar unit biosynthesis
KEGG Reaction: R06427